Lazabemide hydrochloride (JAN/USAN)
KEGG drug D01097
Also called: Tempium (TN)

Properties:
* Formula: C8H10ClN3O. HCl
* Exact mass: 235.0279
* Mol weight: 236.0984

Efficacy:
* Antiparkinsonian, Dementia therapeutic agent, Monoamine oxidase B (MAO-B) inhibitor

Targets:
* MAOB

Pathways of the targets:
* Serotonergic synapse (hsa04726)
* Dopaminergic synapse (hsa04728)

Interactions:
* Drug interaction

Class:
* Neuropsychiatric agent
* DG01568  MAO inhibitor
* DG01512  Monoamine oxidase B inhibitor
* DG01967  Antiparkinson agent

Classification:
* Target-based classification of drugs > Enzymes > Oxidoreductases (EC1) > Amine oxidases > MAOB

Comment:
* Treatment of Alzheimer's disease
* Chemical structure group: DG01259

Cross-references:
* CAS: 103878-83-7
* PubChem: 7848160
* ChEBI: 31766
* ChEMBL: CHEMBL2105029
* LigandBox: D01097
* NIKKAJI: J327.519A
